Methyl Parathion
organism not stated, Comparative Toxicogenomics Database, MeSH D008743

Methyl Parathion results in decreased activity of protein:
- ACHE (PMID 21251949)
